Organism: Nitratidesulfovibrio vulgaris (strain ATCC 29579 / DSM 644 / CCUG 34227 / NCIMB 8303 / VKM B-1760 / Hildenborough) (Desulfovibrio vulgaris)

Sub-pathway: lipid IV(A) from (3R)-3-hydroxytetradecanoyl-[acyl-carrier-protein] and UDP-N-acetyl-alpha-D-glucosamine
Step 2 of 6: UDP-3-O-acyl-N-acetylglucosamine deacetylase, gene lpxC (DVU_2917), UniProt Q727D8, EC 3.5.1.108
  a UDP-3-O-[(3R)-3-hydroxyacyl]-N-acetyl-alpha-D-glucosamine + H2O = a UDP-3-O-[(3R)-3-hydroxyacyl]-alpha-D-glucosamine + acetate [RHEA:67816]
  Cofactors: Zn(2+)
  Evidence for the pathway: by sequence model
Step 6 of 6: Tetraacyldisaccharide 4'-kinase, gene lpxK (DVU_2468), UniProt Q728Y4, EC 2.7.1.130
  a lipid A disaccharide + ATP = a lipid IVA + ADP + H(+) [RHEA:67840]
  Function: Transfers the gamma-phosphate of ATP to the 4'-position of a tetraacyldisaccharide 1-phosphate intermediate (termed DS-1-P) to form tetraacyldisaccharide 1,4'-bis-phosphate (lipid IVA).
  Evidence for the pathway: by sequence model

Pathway: lipid IV(A) biosynthesis (glycolipid biosynthesis) in Nitratidesulfovibrio vulgaris (strain ATCC 29579 / DSM 644 / CCUG 34227 / NCIMB 8303 / VKM B-1760 / Hildenborough) (Desulfovibrio vulgaris).
